# 2-bromo-LSD
Type: synthetic organic

Targets:
- 5-HT6 receptor [Htr6] (antagonist; pKi 7.8; rat; PMID 7680751)
- 5-HT7 receptor [Htr7] (antagonist; pKi 8.0; mouse; PMID 8394987)
- 5-HT7 receptor [HTR7] (antagonist; pKi 7.5; human; PMID 8226867)